cydDC
Escherichia coli K-12 MG1655, RegulonDB 14.5

Location: 927474-930962, reverse strand
Promoter sequences: the transcription start is the capital letter

Genes in order:
1. cydD (b0887): heme ABC transporter subunit CydD
2. cydC (b0886): heme ABC transporter subunit CydC

Transcription units:
- cydD, cydC, from promoter cydDp (sigma70), start -69 from cydD, sequence aaaataattttacaaatcagtaacaaaagtaaagaaggcgacaccatgcgactatgggtcGcctttattttttccccgttg; activated by ArcA-phosphorylated, FNR, NarL-phosphorylated; repressed by FnrS. Confirmed evidence, PMID 3032907, 7934832, 9335308.
